Ligand: LY456066
Type: synthetic organic

Targets:
- mGlu1 receptor [Grm1] (allosteric modulator, negative; pKi 6.8; rat; PMID 19559036)
- mGlu1 receptor [GRM1] (allosteric modulator, negative; pIC50 7.5; human; PMID 19559036)